# Bile salt sulfotransferase (SULT2A1, UniProt Q06520)

Organism: Homo sapiens
EC: 2.8.2.14

## Function
Sulfotransferase that utilizes 3'-phospho-5'-adenylyl sulfate (PAPS) as sulfonate donor to catalyze the sulfonation of steroids and bile acids in the liver and adrenal glands.

## Reactions catalysed
Acetaminophen + Phosphoadenosine phosphosulfate => Paracetamol sulfate + Adenosine 3',5'-diphosphate